Cytochrome b-245 light chain (gene CYBA, UniProt P13498, HMDBP02596, locus 16q24); also called Cytochrome b(558) alpha chain, Cytochrome b558 subunit alpha, Neutrophil cytochrome b 22 kDa polypeptide, Superoxide-generating NADPH oxidase light chain subunit, p22 phagocyte B-cytochrome, p22-phox, p22phox

Organism: Homo sapiens
Location: Membrane (Potential)
General function: Involved in heme binding
Specific function: Critical component of the membrane-bound oxidase of phagocytes that generates superoxide. Associates with NOX3 to form a functional NADPH oxidase constitutively generating superoxide
Domains: Cytochrom_B558a (PF05038)

Pathways:
Thyroid hormone synthesis (SMP00716); Tyrosine metabolism (map00350)

Associated metabolites:
Heme; NADPH

Gene Ontology:
Function: iron ion binding; ion binding; heme binding; transition metal ion binding; binding; metal ion binding; cation binding

References:
PMID 15489334, PMID 15616553, PMID 15561711, PMID 12716910, PMID 10914676, PMID 3368442, PMID 2243141, PMID 2469497, PMID 15824103, PMID 15927447, PMID 1415254, PMID 1763037, PMID 8168815, PMID 7964505, PMID 10910929, PMID 10759707, PMID 18422995, PMID 19388116